Fas signaling pathway ( Fas signaling pathway )

Organism: Homo sapiens
Source: INOH (Pathway Commons 12) P61

References, PMID: 16200196

Sub-pathways:
- Caspase8 activation signaling ( Fas signaling pathway ) (followed by: )
- Caspase9 activation signaling ( Fas signaling pathway )
- Caspase3 activation signaling ( Fas signaling pathway )
- Caspase3 activation signaling ( Fas signaling pathway )

Steps in order:

Step 1. Binding
Reaction: Fas [integral component of plasma membrane] + FasL trimer [extracellular] -> FasL:Fas [plasma membrane]
Where:
  Fas: any of FAS
  FasL trimer = complex of FasL, FasL, FasL
  FasL: any of FASLG
  FasL:Fas = complex of Fas, FasL trimer
References, PMID: 16200196
Leads to: step 2

Step 2. Binding
Reaction: Fas + Fas + Fas -> Fas trimer
Takes place in: integral component of plasma membrane
Where:
  Fas trimer = complex of Fas, Fas, Fas
References, PMID: 16200196
Leads to: step 3, step 10

Step 3. Binding
Reaction: DAXX [extrinsic component of cytoplasmic side of plasma membrane] + Fas trimer [integral component of plasma membrane] -> Fas trimer:DAXX [plasma membrane]
Where:
  DAXX: any of DAXX
  Fas trimer:DAXX = complex of Fas trimer, DAXX
References, PMID: 16200196
Leads to: step 4

Step 4. Activation
Reaction: ASK1 -> ASK1_act
Takes place in: extrinsic component of cytoplasmic side of plasma membrane
Regulated by: DAXX
Where:
  ASK1: any of MAP3K5
  ASK1_act: any of MAP3K5
References, PMID: 16200196, 16406523
Leads to: step 5

Step 5. Phosphorylation
Reaction: MKK4/7 -> MKK4/7_p {phosphorylated}
Takes place in: cytosol
Catalysed by: ASK1_act [extrinsic component of cytoplasmic side of plasma membrane], obsolete activation of JNKK activity
Where:
  MKK4/7: any of MAP2K7, MAP2K4
  MKK4/7_p: any of MAP2K7, MAP2K4
References, PMID: 16200196, 16406523
Leads to: step 6

Step 6. Phosphorylation
Reaction: JNK -> JNK_p {phosphorylated}
Takes place in: cytosol
Catalysed by: MKK4/7_p {phosphorylated}, obsolete activation of JUN kinase activity
Where:
  JNK: any of MAPK8, MAPK9, MAPK10
  JNK_p: any of MAPK8, MAPK9, MAPK10
References, PMID: 16200196, 16406523
Leads to: step 7

Step 7. Phosphorylation
Reaction: 14-3-3:Bax -> 14-3-3_p:Bax
Takes place in: cytosol
Catalysed by: JNK_p {phosphorylated}
Where:
  14-3-3:Bax = complex of Bax, 14-3-3
  14-3-3: family of Homo sapiens YWHAZ, YWHAE, YWHAH, YWHAQ, SFN, YWHAB, YWHAG; Caenorhabditis elegans par-5
  14-3-3_p:Bax = complex of Bax, 14-3-3_p {phosphorylated}
  14-3-3_p: family of Homo sapiens YWHAZ, YWHAE, YWHAH, YWHAQ, SFN, YWHAB, YWHAG; Caenorhabditis elegans par-5
References, PMID: 16200196, 15071501
Leads to: step 8

Step 8. Dissociation
Reaction: 14-3-3_p:Bax -> 14-3-3_p {phosphorylated} + Bax
Takes place in: cytosol
References, PMID: 16200196, 15071501
Leads to: step 9

Step 9. Translocation
Reaction: Bax [cytosol] -> Bax [mitochondrial outer membrane]
References, PMID: 16200196, 15071501
Leads to: step 14

Step 10. Binding
Reaction: FADD [extrinsic component of cytoplasmic side of plasma membrane] + Fas trimer [integral component of plasma membrane] -> Fas trimer:FADD [plasma membrane]
Where:
  FADD: any of FADD
  Fas trimer:FADD = complex of Fas trimer, FADD
References, PMID: 16200196

Step 11. Hydrolysis
Reaction: Bid -> tBid
Takes place in: cytosol
Catalysed by: Caspase8, obsolete activation of pro-apoptotic gene products
Where:
  Caspase8 = complex of caspase8 caspase domain, caspase8 caspase domain
  caspase8 caspase domain = complex of p18, p10
  p18: any of CASP8
  p10: any of CASP8
References, PMID: 16200196
Leads to: step 12

Step 12. Translocation
Reaction: tBid [cytosol] -> tBid [mitochondrial outer membrane]
References, PMID: 16200196
Leads to: step 13

Step 13. Activation
Reaction: Bax -> Bax
Takes place in: mitochondrial outer membrane
Regulated by: tBid
References, PMID: 16200196
Leads to: step 14

Step 14. Binding
Reaction: Bax -> Bax oligomer
Takes place in: mitochondrial outer membrane
Where:
  Bax oligomer = complex of Bax
References, PMID: 16200196
Leads to: step 15

Step 15. Translocation
Reaction: Cytochrome C [mitochondrial intermembrane space] -> Cytochrome C [cytosol]
Regulated by: Bax oligomer [mitochondrial outer membrane]
Where:
  Cytochrome C: any of CYCS
References, PMID: 16200196

Members (sub-pathways included) (24): APAF1, BAX, BID, CASP3, CASP8, CASP9, CYCS, DAXX, FADD, FAS, FASLG, MAP2K4, MAP2K7, MAP3K5, MAPK10, MAPK8, MAPK9, SFN, YWHAB, YWHAE, YWHAG, YWHAH, YWHAQ, YWHAZ
Caenorhabditis elegans genes: par-5